anthocyanin biosynthesis

Organisms with evidence: Glycine max, Vitis vinifera, Zea mays, Arabidopsis thaliana
Source: PlantCyc 17.0

Reactions in order:
1. a (2R,3S,4S)-leucoanthocyanidin + 2-oxoglutarate + dioxygen => a (4S)-2,3-dehydroflavan-3,4-diol + succinate + CO2 + H2O (EC 1.14.20.4; RXN-18348)
   no enzyme is linked to this step in the database
2. a (4S)-2,3-dehydroflavan-3,4-diol + H+ => an anthocyanidin with a 3-hydroxy group + H2O (RXN-18349; spontaneous)
3. UDP-α-D-glucose + an anthocyanidin with a 3-hydroxy group => an anthocyanidin-3-O-β-D-glucoside + UDP + H+ (EC 2.4.1.115; 2.4.1.115-RXN)
   enzyme: Glyma.07G183200 [Glycine max], encoded by Glyma.07G183200
   enzyme: anthocyanidin 3-O-glucosyltransferase [Lotus japonicus], encoded by Lj3g0009649, Lj6g0026933, LjContig00141g0008391, Lj6g0021874, Lj6g0001903, Lj3g0015854, Lj4g0027534, Lj4g0021591, Lj6g0027368, Lj3g0014061, Lj3g0003334, Lj3g0018701
   enzyme: Glyma.15G058800 [Glycine max], encoded by Glyma.15G058800
   enzyme: Glyma.06G252566 [Glycine max], encoded by Glyma.06G252566
   enzyme: Glyma.07G183400 [Glycine max], encoded by Glyma.07G183400
   enzyme: Glyma.03G032600 [Glycine max], encoded by Glyma.03G032600
   enzyme: Glyma.08G066800 [Glycine max], encoded by Glyma.08G066800
   enzyme: Glyma.13G255800 [Glycine max], encoded by Glyma.13G255800
   enzyme: anthocyanidin 3-O-glucosyltransferase [Vitis vinifera], encoded by pGUT8; evidence: PMID 9535914. Note: The cDNA encoding the anthocyanin 3-O-glucosyltransferase (UFGT) in Vitis vinifera attaching a glucose moiety to the 3-position of the C-ring was isolated and recombinant expressed in E. coli. The purified, recombinant enzyme expressed a high affinity towards flavonol and anthocyanidin substrates. However, a comparison of the UFGT acitivity obtained from two Vitis vinifera varieties, one with white berries and the other one having red berries demonstrated that the enzyme is not responsible for the glucosylation of flavonols in planta despite its ability to do so in vitro. Hence, the true natural substrates for the UFGT are anthocyanidins produced in the red grapes. The glucosylation reaction was strongly inhibited by Cu 2+ but it has been found that Cu2+ acts rather on the anthocyanidin substrates (bleaching, structure change) than on the enzyme itself.
   enzyme: Glyma.03G032700 [Glycine max], encoded by Glyma.03G032700
   enzyme: Glyma.12G163432 [Glycine max], encoded by Glyma.12G163432
   enzyme: Glyma.12G163366 [Glycine max], encoded by Glyma.12G163366
   enzyme: Glyma.03G032500 [Glycine max], encoded by Glyma.03G032500
   enzyme: Glyma.06G239600 [Glycine max], encoded by Glyma.06G239600
   enzyme: anthocyanidin 3-O-glucosyltransferase [Arabidopsis thaliana], encoded by UGT78D2 (AT5G17050); evidence: PMID 15807784, 17277900. Note: The At5g17050 gene has been found to encode a flavonoid 3-O-glucosyltransferase in Arabidopsis thaliana introducing a glucose group to the 3-position of the flavonoid C-ring. The gene was induced in response to plants overexpressing the PAP1 gene encoding an MYB transcription factor. Homozygote mutants bearing T-DNA insertions of the gene did not produce the protein and were found to contain significantly less anthocyanins than the wild type. The molecular function was confirmed by expressing recombinant proteins in E. coli. The enzyme accepted both anthocyanidins (cyanidin, pelargonidin and delphinidin) and flavonols (kaempferol, quercetin and myricetin) and converted them to the corresponding 3-O-glucosides. The enzyme also accepted flavonoids which have not been found in Arabidopsis (delphinidin, myricetin). The molecular function of At5g17050 as flavonoid/anthocyanin 3-O-glucosyltransferase was confirmed using the anthocyaninless1 (anl1) mutant of Arabidopsis which showed a dramatic loss of glucosylated anthocyanin. The gene At5g17050 was expressed in all tissues investigated such as rosette leaves, stems, flower buds and roots.
   enzyme: Glyma.03G032800 [Glycine max], encoded by Glyma.03G032800
   enzyme: Glyma.05G181100 [Glycine max], encoded by Glyma.05G181100
   enzyme: Glyma.06G239500 [Glycine max], encoded by Glyma.06G239500
   enzyme: Glyma.U001500 [Glycine max], encoded by Glyma.U001500
   enzyme: anthocyanidin 3-O-glucosyltransferase [Rosa hybrid cultivar], encoded by A3GT. Note: The rose cultivars 'Charleston' and 'Ehigasa' accumulate both cyanidin-3-O-β-D-glucoside and cyanidin 3,5-di-O-β-D-glucoside in mature petals indicating an existing pathway to cyanidin-3-O-β-D-glucoside. The activity of an flavonoid 3-O-glucosyltransferase specific for the UDP-α-D-glucose dependent 3-O-glucosylation of the C-ring in anthocyanidins was identified in petal extracts of Rosa hybrid cultivar. Using DNA sequences of anthocyanidin 3-O-glucosyltransferases from other species (petunia, gentian, perilla) as templates the screening of a directional cDNA library of young colored rose leaves resulted in the identification of the cDNA for the rose anthocyanidin 3-O-glucosyltransferase (UF3GT1). The UF3GT1 was recombinant expressed in Escherichia coli and some of the catalytic properties determined. The UF3GT1 accepted the anthocyanidins cyanidin (57% relative activity), pelargonidin (100% relative activity) and delphinidin (89% relative activity). The expression of UF3GT1 correlated with anthocyanin accumulation in mature petals of the cultivars 'Charleston' and 'Ehigasa'. However, in other cultivars UF3GT1 was not present, hence not involved in cyanidin-3-O-β-D-glucoside formation.
   enzyme: Glyma.07G183300 [Glycine max], encoded by Glyma.07G183300

Genes (32): Glyma.07G183200, Lj3g0009649, Glyma.15G058800, Glyma.06G252566, Glyma.07G183400, Glyma.03G032600, Glyma.08G066800, Glyma.13G255800, pGUT8, Glyma.03G032700, Glyma.12G163432, Glyma.12G163366, Glyma.03G032500, Lj6g0026933, Glyma.06G239600, UGT78D2, LjContig00141g0008391, Glyma.03G032800, Lj6g0021874, Glyma.05G181100, Lj6g0001903, Glyma.06G239500, Glyma.U001500, Lj3g0015854, A3GT, Glyma.07G183300, Lj4g0027534, Lj4g0021591, Lj6g0027368, Lj3g0014061, Lj3g0003334, Lj3g0018701

Identifier: PWY-5125
Pathway class: Anthocyanin Biosynthesis
Linked pathways: cyanidin-3-O-β-D-glucoside -> anthocyanidin sophoroside metabolism -> shisonin biosynthesis; cyanidin -> rose anthocyanin biosynthesis I (via cyanidin 5-O-β-D-glucoside); pelargonidin-3-O-β-D-glucoside -> anthocyanidin sophoroside metabolism -> salvianin biosynthesis -> pelargonidin conjugates biosynthesis; (2R,3S,4S)-leucodelphinidin -> leucopelargonidin and leucocyanidin biosynthesis; (2R,3S,4S)-leucopelargonidin -> leucopelargonidin and leucocyanidin biosynthesis; (2R,3S,4S)-leucocyanidin -> leucopelargonidin and leucocyanidin biosynthesis
Expected taxonomic range: Magnoliopsida
References: PMID 20621794, 21801362, 9535914, 11130659, 14561507, 16084717, 15282635, 12828368, 11960739, 11820759, 14552794, 16106293, 11796114, 16494872, 10074715, 11316805, 12240335, 15647808, 15807784, 8819318, 11743081, 3970546, 16464150, 15882656, 12586894, 10938372, 14675436, 11117881, 12789508, 15860424

Summary:
General background: Anthocyanins are water-soluble, secondary plant products that constitute a major subgroup (about 15 to 20%) of flavonoids. Almost all vascular plants possess basic anthocyanins such as pelargonidin-3-O-glucoside and cyaniding-3-O-glucoside (this pathway) responsible for the red to magenta coloration of flowers and fruits and delphinidin-3-O-glucoside (anthocyanin biosynthesis (delphinidin 3-O-glucoside)) introducing blue tones to the floral organs of plants [PMID 11130659]. Anthocyanins play important roles as pigments of flowers and fruits in numerous plants across the plant kingdom to attract insects for pollination and act as protectants against UV-B irradiation [PMID 14561507]. They also exhibit anti-oxidant activities and therefore may serve as potential anticancer [PMID 16084717] and anti-arteriosclerosis compounds in human health [PMID 15282635] [PMID 12828368] [PMID 11960739]. Anthocyanines constitute biological active metabolites that also modulate inter-species relationships being intimately connected with the co-existence of plants with, e.g. insects, mammals, and birds [PMID 11820759]. About the pathway: Enzymes: The crucial step in this pathway is the oxidation of leucoanthocyanidins to generate respective cyanidins. Despite of intensive research over the last years (e.g. [PMID 14552794] [PMID 16106293]) this enzymatic step is still not completely understood and requires further study. Anthocyanidin synthase (ANS), a 2-oxoglutarate iron-dependent oxygenase, catalyzes the penultimate step in the biosynthesis of the anthocyanin class of flavonoids [PMID 11796114]. Anthocyanidin synthase catalyzes the in vitro conversion of leucoanthocyanidins to dihydroflavonol and flavonol intermediates (cis- and trans-isoforms) and to a minor degree anthocyanidins. In addition, (+)-catechin was found to be accepted by the ANS forming a 4,4-dimer of the oxidized (+)-catechin [PMID 16494872]. The formation of colored anthocyanidins such as pelargonidin and cyanidin from colorless leucoanthocyanidins (leucopelargonidin, leucocyanidin) was detected by the ANS-catalyzed reaction in the presence of ferrous ion, 2-oxoglutarate and ascorbate, being followed by acidification with HCI [PMID 10074715]. It has been shown that recombinant ANSs from several model plant species, snapdragon, petunia, torenia, and maize, catalyze the formation of anthocyanidins in vitro through a 2-oxoglutarate-dependent oxidation of corresponding leucoanthocyanidins [PMID 11316805]. Assuming that the site of initial oxidation is the same for anthocyanidin and dihydroflavonol formation, evidence is presented for initial oxidation at the C-3 position of the flavonoid C-ring and for two bifurcating steps during catalysis by anthocyanidin synthase [PMID 12240335]. It is assumed that the anthocyanidin synthase proceeds via stereospecific hydroxylation at the C-3 atom of the leucocyanidins which furthermore spontaneously dehydrate and finally form stable isomers, i.e. anthocyanidin pseudobase (3-flaven-2,3-diol). The other enzyme of the pathway, UDPG: flavonoid 3-O-glucosyltransferase (3-UGT) is considered as a final enzyme necessary for producing the earliest stable anthocyanin molecules in plant cells. Glucosylation is one of the most prominent modifications of compounds involved in plant secondary metabolism and often represents final steps within a pathway [PMID 15647808]. Flavonoid 3-O-glucosyltransferases catalyzing red to magenta colored anthocyanins have been identified in many plant genera such as Arabidopsis [PMID 15807784] and Gentiana [PMID 8819318]. Regulation: The flavonoid biosynthetic pathway belongs to one of the most intensely studied areas of plant secondary metabolism [PMID 11743081] and provides probably the best-investigated regulatory system in plants [PMID 15860424]. It has long been suggested that enzymes involved in the phenylpropanoid and flavonoid pathweay form multienzyme complexes that channel substrates towards required metabolic routes and entail a complex regulation [PMID 3970546]. Anthocyanin and proanthocyanin biosynthesis is basically regulated by transcription factors with MYB or helix-loop-helix (HLH) domains and a WD40 protein. Those proteins are able to mutually interact in response to the demand of the plant resulting in the activation of corresponding structural pigmentation genes [PMID 16464150] [PMID 15882656] [PMID 12586894]. Little is known so far what regulates the regulators, but light and plant hormones have been established to be central to the expression of anthocyanin biosynthetic genes [PMID 16464150]. Transport: Anthocyanins are known to be accumulated in vacuoles where the acidic environment finally causes the alteration from colorless to colored pigments. A growing body of evidence specifies that flavonoid synthesis takes place in the cytoplasm indicating that a transport step is involved in the overall biosynthesis scheme [PMID 16464150]. Genes encoding glutathione S-transferases (GST's) linked to the sequestration of anthocyanins into the tonoplast have been found in Petunia (AN9) [PMID 10938372], carnation [PMID 12789508] and Arabidopsis (TT19) [PMID 14675436]. Besides transporters that bind to certain anthocyanins and carry them to the vacuole special intravacuolar bodies, i.e. anthocyanic vacuolar inclusions (AVIs) have been found to be involved in the transport and/or accumulation of anthocyanins. They appear to serve as anthocyanin traps concentrating the pigments (preferentially anthocyanidin 3,5-diglycosides) to a proteinaceous matrix [PMID 11117881].
